Type: chemical
Organism: Homo sapiens

Targets:
1. [this chemical] up-regulates the activity of PPARA by chemical activation. PMID 21889235

Regulator: gemfibrozil
Identifier: CHEBI:5296